Pathway: fatty acid biosynthesis
Organism: Clostridium acetobutylicum (strain ATCC 824 / DSM 792 / JCM 1419 / IAM 19013 / LMG 5710 / NBRC 13948 / NRRL B-527 / VKM B-1787 / 2291 / W)

Class: Lipid metabolism

Member: Acyl carrier protein, gene acpP (CA_C1747), UniProt Q97IA5
  Location: Cytoplasm
  Function: Carrier of the growing fatty acid chain in fatty acid biosynthesis.
  Evidence for the pathway: by sequence model
Member: Beta-ketoacyl-[acyl-carrier-protein] synthase III, gene fabH (CA_C3578), UniProt Q97DA2, EC 2.3.1.180
  malonyl-[ACP] + acetyl-CoA + H(+) = 3-oxobutanoyl-[ACP] + CO2 + CoA [RHEA:12080]
  Location: Cytoplasm
  Evidence for the pathway: by sequence model
Member: Trans-2-enoyl-CoA reductase [NADH], gene fabV (CA_C0462), UniProt Q97LU2, EC 1.3.1.44
  a 2,3-saturated acyl-CoA + NAD(+) = a (2E)-enoyl-CoA + NADH + H(+) [RHEA:18177] PMID:23050861
  Evidence for the pathway: curator inference
